# 6-Deoxy-D-talose
KEGG compound C21058
Also called: 6-Deoxy-D-talopyranose

## Properties
- Formula: C6H12O5
- Exact mass: 164.0685
- Mol weight: 164.16

## Classification
- Nucleotide sugars [br08020.html] > Monosaccharides vs nucleotides

## Cross-references
- PubChem: 254816283
